A drug

Properties
- Formula: C23H16O11
- Exact mass: 468.0693
- Mol weight: 468.36

Efficacy
- Antiallergic, Antiasthmatic, Chemical mediator release inhibitor

Class
- Anti-allergic agent
- DG01805  Mediator release inhibitor

This drug is Cromoglicic acid (INN).
KEGG drug D07753
Also called: Cromo-Comod (TN)

Classification
- Anatomical Therapeutic Chemical (ATC) classification > A ALIMENTARY TRACT AND METABOLISM > A07 ANTIDIARRHEALS, INTESTINAL ANTIINFLAMMATORY/ANTIINFECTIVE AGENTS > A07E INTESTINAL ANTIINFLAMMATORY AGENTS > A07EB Antiallergic agents, excl. corticosteroids > A07EB01 Cromoglicic acid
- Anatomical Therapeutic Chemical (ATC) classification > D DERMATOLOGICALS > D11 OTHER DERMATOLOGICAL PREPARATIONS > D11A OTHER DERMATOLOGICAL PREPARATIONS > D11AH Agents for dermatitis, excluding corticosteroids > D11AH03 Cromoglicic acid
- Anatomical Therapeutic Chemical (ATC) classification > R RESPIRATORY SYSTEM > R01 NASAL PREPARATIONS > R01A DECONGESTANTS AND OTHER NASAL PREPARATIONS FOR TOPICAL USE > R01AC Antiallergic agents, excl. corticosteroids > R01AC01 Cromoglicic acid
- Anatomical Therapeutic Chemical (ATC) classification > R RESPIRATORY SYSTEM > R03 DRUGS FOR OBSTRUCTIVE AIRWAY DISEASES > R03B OTHER DRUGS FOR OBSTRUCTIVE AIRWAY DISEASES, INHALANTS > R03BC Antiallergic agents, excl. corticosteroids > R03BC01 Cromoglicic acid
- Anatomical Therapeutic Chemical (ATC) classification > S SENSORY ORGANS > S01 OPHTHALMOLOGICALS > S01G DECONGESTANTS AND ANTIALLERGICS > S01GX Other antiallergics > S01GX01 Cromoglicic acid
- Risk category of Japanese OTC drugs > Second-class OTC drugs > Inorganic and organic chemicals > Cromoglicic acid
- Drug groups > Anti-allergic agent > DG01805  Mediator release inhibitor > DG00098  Cromoglicic acid

Comment
- Inhibition of Clc chloride channel
- Same as: C06928
- ATC code: A07EB01 D11AH03 R01AC01 R03BC01 S01GX01
- Chemical structure group: DG00098
- Product (DG00098): D00526<JP/US>

Cross-references
- CAS: 16110-51-3
- PubChem: 51092045
- ChEBI: 59773
- LigandBox: D07753
- J-GLOBAL: J9.027A
